Reaction: D-allulose = D-altropyranose
Mass and charge balanced.
Compounds:
- D-allulose (MNXM1372106; chebi:27605), C6H12O6, charge 0, SMILES O=C(CO)[C@H](O)[C@H](O)[C@H](O)CO
- D-altropyranose (MNXM48393; chebi:149545), C6H12O6, charge 0, SMILES OC[C@H]1OC(O)[C@@H](O)[C@H](O)[C@@H]1O

The same reaction in each source database:
- MetaCyc: D-altropyranose <=> keto-D-psicose

Names: D-arabinose isomerase
EC numbers: 5.3.1.3 (D-arabinose isomerase)
Source identifiers: MetaCyc RXN-14969
MetaNetX MNXR196839
